Curated chemical-gene interactions, Comparative Toxicogenomics Database
Organism: Cavia porcellus

Effects on cell and tissue processes:
- the compound inhibits the reaction [nonylphenol results in increased calcium ion transmembrane transport via high voltage-gated calcium channel], in Heart Ventricles, Myocytes, Cardiac, Cells, Cultured (PMID 26070386)

Compound: 4-(6-bromo-1,3-benzodioxol-5-yl)-3a,4,5,9b-3H-cyclopenta(c)quinoline (MeSH C568862)
